3-(3-(quinolin-2-ylamino)phenyl)acrylic Acid
organism not stated, Comparative Toxicogenomics Database, MeSH C561231

3-(3-(quinolin-2-ylamino)phenyl)acrylic Acid results in decreased activity of protein:
- RHOA (PMID 21615130)
